Relations of Homo sapiens H4C5 in PhosphoSitePlus, through Pathway Commons

H4C5 has its phosphorylation controlled by PAK2 [PMID 16674116, 16807684, 17494752, 18212344, 18669648, 19690332 and 35 more]; TNK2 [PMID 17360941, 18083107, 19764811, 20068231, 20164059, 20833797 and 16 more]; TRPM6 [PMID 17644761, 28784805, 30270107].